FPR3
Organism: Homo sapiens
Identifier: P25089
Protein name: N-formyl peptide receptor 3

Regulation collected from pathway and interaction resources:
ANXA1 (Annexin A1) activates FPR3 [CellChatDB, CellPhoneDB, CellTalkDB, Fantom5, Guide2Pharma, ICELLNET, Ramilowski2015, SIGNOR, STRING, connectomeDB2020, iTALK, scConnect; PMID 33082511, 15187149]
HEBP1 (Heme-binding protein 1) activates FPR3 [CellPhoneDB, CellTalkDB, Fantom5, Guide2Pharma, Ramilowski2015, STRING, connectomeDB2020, iTALK, scConnect; PMID 15623572]
MT-RNR2 (Humanin) activates FPR3 [CellChatDB, CellPhoneDB, Guide2Pharma, scConnect; PMID 15465011]

Intercellular roles and location: adhesion, cell adhesion, cell surface, extracellular, plasma membrane, plasma membrane transmembrane, receptor, transmembrane